Pathway figure: Fumarate/nitrate response regulator network in P
Paper: The transcriptional response of Pasteurella multocida to three classes of antibiotics. Bindu Nanduri, et al. BMC Genomics. 2009;10(Suppl 2):S4-S4. PMC2966327, Figure 4
Possible Homo sapiens genes, matched automatically to the figure's text: NAPG, ZMYM2, CRP, NAPA, ISCU, PEPD, BEX3, PRPF40A, F8, MSRA, HSPD1

Caption: Fumarate/nitrate response regulator network in P. multocida in response to enrofloxacin visualized in Pathway Studio. P. multocida sub-MIC ENR response was marked by significant changes in fnr response regulated genes. Red nodes are genes with increased expression and green nodes are genes with decreased expression. The rest of the interacting nodes are shown in gray. These nodes had no significant changes in expression or were orthologs from additional gram-negative species in the molecular interaction database in Pathway Studio.
